Lipoprotein biosynthesis (diacylglyceryl transfer) in Methylococcus capsulatus (strain ATCC 33009 / NCIMB 11132 / Bath)

Class: Protein modification

Member: Phosphatidylglycerol--prolipoprotein diacylglyceryl transferase, gene lgt (MCA2727), UniProt Q603S3, EC 2.5.1.145
  L-cysteinyl-[prolipoprotein] + a 1,2-diacyl-sn-glycero-3-phospho-(1'-sn-glycerol) = an S-1,2-diacyl-sn-glyceryl-L-cysteinyl-[prolipoprotein] + sn-glycerol 1-phosphate + H(+) [RHEA:56712]
  Location: Cell inner membrane; Multi-pass membrane protein
  Function: Catalyzes the transfer of the diacylglyceryl group from phosphatidylglycerol to the sulfhydryl group of the N-terminal cysteine of a prolipoprotein, the first step in the formation of mature lipoproteins.
  Evidence for the pathway: by sequence model
